SYCE3: pathway-derived functional interactions
Reactome functional interaction network. Organism: Homo sapiens.

SYCE3 is functionally linked, without direction, to [same complex, shared input] DIDO1, FKBP6, HSPA2, RAD21, REC8, SMC1A, SMC1B, SMC3, STAG1, STAG2, STAG3, SYCE1, SYCE2, SYCP1, SYCP2, SYCP3, TEX12, UBE2I.